Organism: Homo sapiens
Location: Cytoplasmic vesicle; Multi-pass membrane protein; secretory vesicle; Cell junction; synapse; synaptosome; synaptic vesicle membrane
General function: Involved in transporter activity
Specific function: Possibly involved in structural functions as organizing other membrane components or in targeting the vesicles to the plasma membrane. Involved in the regulation of short-term and long-term synaptic plasticity
Domains: MARVEL (PF01284)

## Associated metabolites
Calcium

## Gene Ontology
Component: membrane; cytoplasmic membrane-bounded vesicle; cytoplasmic vesicle; vesicle; coated vesicle; integral to membrane; intrinsic to membrane; clathrin-coated vesicle; synaptic vesicle; membrane part; organelle; cell part
Function: transporter activity
Process: transport; establishment of localization

## References
PMID 14702039, PMID 15489334, PMID 18662323, PMID 9344658, PMID 3120152, PMID 1975480, PMID 19377476

Protein: Synaptophysin (gene SYP, UniProt P08247, HMDBP08024); also called Major synaptic vesicle protein p38